Coumestrol (part 8 of 8)
Homo sapiens, Comparative Toxicogenomics Database, MeSH D003375

- [Coumestrol co-treated with 2,3-bis(3'-hydroxybenzyl)butyrolactone] results in increased expression of TARS2 mRNA (PMID 19167446)
- [Coumestrol co-treated with 2,3-bis(3'-hydroxybenzyl)butyrolactone] results in increased expression of TBCD mRNA (PMID 19167446)
- [Coumestrol co-treated with 2,3-bis(3'-hydroxybenzyl)butyrolactone] results in increased expression of TCF19 mRNA (PMID 19167446)
- [Coumestrol co-treated with Resveratrol] results in increased expression of TCF19 mRNA (PMID 19167446)
- [Coumestrol co-treated with 2,3-bis(3'-hydroxybenzyl)butyrolactone] results in decreased expression of TCF7L1 mRNA (PMID 19167446)
- [Coumestrol co-treated with Resveratrol] results in decreased expression of TCF7L1 mRNA (PMID 19167446)
- [Coumestrol co-treated with 2,3-bis(3'-hydroxybenzyl)butyrolactone] results in increased expression of TDP1 mRNA (PMID 19167446)
- [Coumestrol co-treated with Resveratrol] results in increased expression of TDP1 mRNA (PMID 19167446)
- [Coumestrol co-treated with 2,3-bis(3'-hydroxybenzyl)butyrolactone] results in increased expression of TECR mRNA (PMID 19167446)
- [Coumestrol co-treated with Resveratrol] results in increased expression of TENT5C mRNA (PMID 19167446)
- [Coumestrol co-treated with 2,3-bis(3'-hydroxybenzyl)butyrolactone] results in increased expression of TEX30 mRNA (PMID 19167446)
- [Coumestrol co-treated with Resveratrol] results in increased expression of TEX30 mRNA (PMID 19167446)
- [Coumestrol co-treated with 2,3-bis(3'-hydroxybenzyl)butyrolactone] results in decreased expression of TFAP2C mRNA (PMID 19167446)
- [Coumestrol co-treated with 2,3-bis(3'-hydroxybenzyl)butyrolactone] results in increased expression of TFDP1 mRNA (PMID 19167446)
- [Coumestrol co-treated with Resveratrol] results in increased expression of TFDP1 mRNA (PMID 19167446)
- [Coumestrol co-treated with 2,3-bis(3'-hydroxybenzyl)butyrolactone] results in increased expression of TFF1 mRNA (PMID 19167446)
- Fulvestrant inhibits the reaction [Coumestrol results in increased expression of TFF1 mRNA] (PMID 22562034)
- [Coumestrol co-treated with 2,3-bis(3'-hydroxybenzyl)butyrolactone] results in increased expression of TFF3 mRNA (PMID 19167446)
- [Coumestrol co-treated with Resveratrol] results in increased expression of TFF3 mRNA (PMID 19167446)
- [Coumestrol co-treated with 2,3-bis(3'-hydroxybenzyl)butyrolactone] results in decreased expression of TFPI mRNA (PMID 19167446)
- [Coumestrol co-treated with 2,3-bis(3'-hydroxybenzyl)butyrolactone] results in decreased expression of TGFB2 mRNA (PMID 19167446)
- [Coumestrol co-treated with Resveratrol] results in decreased expression of TGFB2 mRNA (PMID 19167446)
- [Coumestrol co-treated with 2,3-bis(3'-hydroxybenzyl)butyrolactone] results in decreased expression of TGFBR1 mRNA (PMID 19167446)
- [Coumestrol co-treated with 2,3-bis(3'-hydroxybenzyl)butyrolactone] results in decreased expression of TGIF1 mRNA (PMID 19167446)
- [Coumestrol co-treated with Resveratrol] results in decreased expression of TGIF1 mRNA (PMID 19167446)
- [Coumestrol co-treated with 2,3-bis(3'-hydroxybenzyl)butyrolactone] results in increased expression of TGIF2 mRNA (PMID 19167446)
- [Coumestrol co-treated with Resveratrol] results in increased expression of TGIF2 mRNA (PMID 19167446)
- [Coumestrol co-treated with 2,3-bis(3'-hydroxybenzyl)butyrolactone] results in increased expression of THBS1 mRNA (PMID 19167446)
- [Coumestrol co-treated with 2,3-bis(3'-hydroxybenzyl)butyrolactone] results in increased expression of THEM6 mRNA (PMID 19167446)
- [Coumestrol co-treated with 2,3-bis(3'-hydroxybenzyl)butyrolactone] results in increased expression of THSD4 mRNA (PMID 19167446)
- [Coumestrol co-treated with Resveratrol] results in increased expression of THSD4 mRNA (PMID 19167446)
- [Coumestrol co-treated with 2,3-bis(3'-hydroxybenzyl)butyrolactone] results in increased expression of TICRR mRNA (PMID 19167446)
- [Coumestrol co-treated with 2,3-bis(3'-hydroxybenzyl)butyrolactone] results in decreased expression of TIGAR mRNA (PMID 19167446)
- [Coumestrol co-treated with 2,3-bis(3'-hydroxybenzyl)butyrolactone] results in increased expression of TIMELESS mRNA (PMID 19167446)
- [Coumestrol co-treated with Resveratrol] results in increased expression of TIMELESS mRNA (PMID 19167446)
- [Coumestrol co-treated with 2,3-bis(3'-hydroxybenzyl)butyrolactone] results in decreased expression of TIMP2 mRNA (PMID 19167446)
- [Coumestrol co-treated with Resveratrol] results in decreased expression of TIMP3 mRNA (PMID 19167446)
- [Coumestrol co-treated with 2,3-bis(3'-hydroxybenzyl)butyrolactone] results in increased expression of TIPIN mRNA (PMID 19167446)
- [Coumestrol co-treated with Resveratrol] results in increased expression of TIPIN mRNA (PMID 19167446)
- [Coumestrol co-treated with 2,3-bis(3'-hydroxybenzyl)butyrolactone] results in increased expression of TK1 mRNA (PMID 19167446)
- [Coumestrol co-treated with Resveratrol] results in increased expression of TK1 mRNA (PMID 19167446)
- [Coumestrol co-treated with 2,3-bis(3'-hydroxybenzyl)butyrolactone] results in increased expression of TKFC mRNA (PMID 19167446)
- [Coumestrol co-treated with Resveratrol] results in increased expression of TLCD3A mRNA (PMID 19167446)
- [Coumestrol co-treated with 2,3-bis(3'-hydroxybenzyl)butyrolactone] results in decreased expression of TLE1 mRNA (PMID 19167446)
- [Coumestrol co-treated with 2,3-bis(3'-hydroxybenzyl)butyrolactone] results in decreased expression of TM4SF1 mRNA (PMID 19167446)
- [Coumestrol co-treated with Resveratrol] results in decreased expression of TMC4 mRNA (PMID 19167446)
- [Coumestrol co-treated with 2,3-bis(3'-hydroxybenzyl)butyrolactone] results in decreased expression of TMCC1 mRNA (PMID 19167446)
- [Coumestrol co-treated with 2,3-bis(3'-hydroxybenzyl)butyrolactone] results in increased expression of TMED8 mRNA (PMID 19167446)
- [Coumestrol co-treated with 2,3-bis(3'-hydroxybenzyl)butyrolactone] results in increased expression of TMEM106C mRNA (PMID 19167446)
- [Coumestrol co-treated with Resveratrol] results in increased expression of TMEM106C mRNA (PMID 19167446)
- [Coumestrol co-treated with Resveratrol] results in increased expression of TMEM107 mRNA (PMID 19167446)
- [Coumestrol co-treated with 2,3-bis(3'-hydroxybenzyl)butyrolactone] results in increased expression of TMEM164 mRNA (PMID 19167446)
- [Coumestrol co-treated with Resveratrol] results in increased expression of TMEM164 mRNA (PMID 19167446)
- [Coumestrol co-treated with 2,3-bis(3'-hydroxybenzyl)butyrolactone] results in increased expression of TMEM237 mRNA (PMID 19167446)
- [Coumestrol co-treated with Resveratrol] results in increased expression of TMEM237 mRNA (PMID 19167446)
- [Coumestrol co-treated with 2,3-bis(3'-hydroxybenzyl)butyrolactone] results in increased expression of TMEM38B mRNA (PMID 19167446)
- [Coumestrol co-treated with Resveratrol] results in increased expression of TMEM38B mRNA (PMID 19167446)
- [Coumestrol co-treated with 2,3-bis(3'-hydroxybenzyl)butyrolactone] results in decreased expression of TMEM45B mRNA (PMID 19167446)
- [Coumestrol co-treated with 2,3-bis(3'-hydroxybenzyl)butyrolactone] results in increased expression of TMEM64 mRNA (PMID 19167446)
- [Coumestrol co-treated with Resveratrol] results in increased expression of TMEM64 mRNA (PMID 19167446)
- [Coumestrol co-treated with 2,3-bis(3'-hydroxybenzyl)butyrolactone] results in decreased expression of TMEM65 mRNA (PMID 19167446)
- [Coumestrol co-treated with 2,3-bis(3'-hydroxybenzyl)butyrolactone] results in increased expression of TMEM97 mRNA (PMID 19167446)
- [Coumestrol co-treated with Resveratrol] results in increased expression of TMEM97 mRNA (PMID 19167446)
- [Coumestrol co-treated with 2,3-bis(3'-hydroxybenzyl)butyrolactone] results in increased expression of TMPO mRNA (PMID 19167446)
- [Coumestrol co-treated with Resveratrol] results in increased expression of TMPO mRNA (PMID 19167446)
- [Coumestrol co-treated with 2,3-bis(3'-hydroxybenzyl)butyrolactone] results in increased expression of TMPRSS3 mRNA (PMID 19167446)
- [Coumestrol co-treated with Resveratrol] results in increased expression of TMPRSS3 mRNA (PMID 19167446)
- [Coumestrol co-treated with 2,3-bis(3'-hydroxybenzyl)butyrolactone] results in increased expression of TMSB15A mRNA (PMID 19167446)
- [Coumestrol co-treated with Resveratrol] results in increased expression of TMSB15A mRNA (PMID 19167446)
- [Coumestrol co-treated with 2,3-bis(3'-hydroxybenzyl)butyrolactone] results in increased expression of TMT1A mRNA (PMID 19167446)
- [Coumestrol co-treated with Resveratrol] results in increased expression of TMT1A mRNA (PMID 19167446)
- [Coumestrol co-treated with 2,3-bis(3'-hydroxybenzyl)butyrolactone] results in decreased expression of TMTC2 mRNA (PMID 19167446)
- [Coumestrol co-treated with Resveratrol] results in decreased expression of TMTC2 mRNA (PMID 19167446)
- [Coumestrol co-treated with Resveratrol] results in increased expression of TMX1 mRNA (PMID 19167446)
- [Coumestrol co-treated with Resveratrol] results in increased expression of TMX4 mRNA (PMID 19167446)
- [Coumestrol co-treated with 2,3-bis(3'-hydroxybenzyl)butyrolactone] results in decreased expression of TNFAIP1 mRNA (PMID 19167446)
- [Coumestrol co-treated with 2,3-bis(3'-hydroxybenzyl)butyrolactone] results in decreased expression of TNFRSF12A mRNA (PMID 19167446)
- [Coumestrol co-treated with 2,3-bis(3'-hydroxybenzyl)butyrolactone] results in decreased expression of TNFRSF21 mRNA (PMID 19167446)
- [Coumestrol co-treated with Resveratrol] results in decreased expression of TNFRSF21 mRNA (PMID 19167446)
- [Coumestrol co-treated with 2,3-bis(3'-hydroxybenzyl)butyrolactone] results in increased expression of TOP2A mRNA (PMID 19167446)
- [Coumestrol co-treated with 2,3-bis(3'-hydroxybenzyl)butyrolactone] results in increased expression of TOPBP1 mRNA (PMID 19167446)
- [Coumestrol co-treated with Resveratrol] results in increased expression of TOPBP1 mRNA (PMID 19167446)
- [Coumestrol co-treated with 2,3-bis(3'-hydroxybenzyl)butyrolactone] results in decreased expression of TP53INP1 mRNA (PMID 19167446)
- [Coumestrol co-treated with Resveratrol] results in decreased expression of TP53INP1 mRNA (PMID 19167446)
- [Coumestrol co-treated with 2,3-bis(3'-hydroxybenzyl)butyrolactone] results in decreased expression of TPD52 mRNA (PMID 19167446)
- [Coumestrol co-treated with 2,3-bis(3'-hydroxybenzyl)butyrolactone] results in increased expression of TPD52L1 mRNA (PMID 19167446)
- [Coumestrol co-treated with Resveratrol] results in increased expression of TPD52L1 mRNA (PMID 19167446)
- [Coumestrol co-treated with 2,3-bis(3'-hydroxybenzyl)butyrolactone] results in increased expression of TPI1 mRNA (PMID 19167446)
- [Coumestrol co-treated with 2,3-bis(3'-hydroxybenzyl)butyrolactone] results in decreased expression of TPM1 mRNA (PMID 19167446)
- [Coumestrol co-treated with Resveratrol] results in decreased expression of TPRG1L mRNA (PMID 19167446)
- [Coumestrol co-treated with Resveratrol] results in decreased expression of TPTE mRNA (PMID 19167446)
- [Coumestrol co-treated with 2,3-bis(3'-hydroxybenzyl)butyrolactone] results in increased expression of TPX2 mRNA (PMID 19167446)
- [Coumestrol co-treated with Resveratrol] results in increased expression of TPX2 mRNA (PMID 19167446)
- [Coumestrol co-treated with 2,3-bis(3'-hydroxybenzyl)butyrolactone] results in decreased expression of TRERF1 mRNA (PMID 19167446)
- [Coumestrol co-treated with Resveratrol] results in decreased expression of TRERF1 mRNA (PMID 19167446)
- [Coumestrol co-treated with 2,3-bis(3'-hydroxybenzyl)butyrolactone] results in decreased expression of TRIB1 mRNA (PMID 19167446)
- [Coumestrol co-treated with 2,3-bis(3'-hydroxybenzyl)butyrolactone] results in increased expression of TRIM59 mRNA (PMID 19167446)
- [Coumestrol co-treated with Resveratrol] results in increased expression of TRIM59 mRNA (PMID 19167446)
- [Coumestrol co-treated with 2,3-bis(3'-hydroxybenzyl)butyrolactone] results in increased expression of TRIP13 mRNA (PMID 19167446)
- [Coumestrol co-treated with Resveratrol] results in increased expression of TRIP13 mRNA (PMID 19167446)
- [Coumestrol co-treated with Resveratrol] results in increased expression of TRMT6 mRNA (PMID 19167446)
- [Coumestrol co-treated with Resveratrol] results in increased expression of TROAP mRNA (PMID 19167446)
- [Coumestrol co-treated with 2,3-bis(3'-hydroxybenzyl)butyrolactone] results in decreased expression of TSC22D3 mRNA (PMID 19167446)
- [Coumestrol co-treated with Resveratrol] results in decreased expression of TSC22D3 mRNA (PMID 19167446)
- [Coumestrol co-treated with 2,3-bis(3'-hydroxybenzyl)butyrolactone] results in increased expression of TSN mRNA (PMID 19167446)
- [Coumestrol co-treated with Resveratrol] results in decreased expression of TSPAN1 mRNA (PMID 19167446)
- [Coumestrol co-treated with 2,3-bis(3'-hydroxybenzyl)butyrolactone] results in decreased expression of TSPAN31 mRNA (PMID 19167446)
- [Coumestrol co-treated with Resveratrol] results in decreased expression of TSPAN31 mRNA (PMID 19167446)
- [Coumestrol co-treated with 2,3-bis(3'-hydroxybenzyl)butyrolactone] results in decreased expression of TSPYL1 mRNA (PMID 19167446)
- [Coumestrol co-treated with 2,3-bis(3'-hydroxybenzyl)butyrolactone] results in decreased expression of TTC39B mRNA (PMID 19167446)
- [Coumestrol co-treated with Resveratrol] results in decreased expression of TTC9 mRNA (PMID 19167446)
- [Coumestrol co-treated with Resveratrol] results in increased expression of TTF2 mRNA (PMID 19167446)
- [Coumestrol co-treated with 2,3-bis(3'-hydroxybenzyl)butyrolactone] results in increased expression of TTK mRNA (PMID 19167446)
- [Coumestrol co-treated with Resveratrol] results in increased expression of TTK mRNA (PMID 19167446)
- [Coumestrol co-treated with 2,3-bis(3'-hydroxybenzyl)butyrolactone] results in increased expression of TUBA2 mRNA (PMID 19167446)
- [Coumestrol co-treated with 2,3-bis(3'-hydroxybenzyl)butyrolactone] results in increased expression of TUBB mRNA (PMID 19167446)
- [Coumestrol co-treated with 2,3-bis(3'-hydroxybenzyl)butyrolactone] results in decreased expression of TUBB2A mRNA (PMID 19167446)
- [Coumestrol co-treated with 2,3-bis(3'-hydroxybenzyl)butyrolactone] results in increased expression of TUBB4B mRNA (PMID 19167446)
- [Coumestrol co-treated with 2,3-bis(3'-hydroxybenzyl)butyrolactone] results in increased expression of TUBD1 mRNA (PMID 19167446)
- [Coumestrol co-treated with 2,3-bis(3'-hydroxybenzyl)butyrolactone] results in increased expression of TUBG1 mRNA (PMID 19167446)
- [Coumestrol co-treated with Resveratrol] results in increased expression of TUBG1 mRNA (PMID 19167446)
- [Coumestrol co-treated with 2,3-bis(3'-hydroxybenzyl)butyrolactone] results in increased expression of TUBGCP4 mRNA (PMID 19167446)
- [Coumestrol co-treated with Resveratrol] results in increased expression of TUBGCP4 mRNA (PMID 19167446)
- [Coumestrol co-treated with 2,3-bis(3'-hydroxybenzyl)butyrolactone] results in decreased expression of TUFT1 mRNA (PMID 19167446)
- [Coumestrol co-treated with 2,3-bis(3'-hydroxybenzyl)butyrolactone] results in decreased expression of TULP4 mRNA (PMID 19167446)
- [Coumestrol co-treated with 2,3-bis(3'-hydroxybenzyl)butyrolactone] results in decreased expression of TWIST1 mRNA (PMID 19167446)
- [Coumestrol co-treated with 2,3-bis(3'-hydroxybenzyl)butyrolactone] results in increased expression of TYMS mRNA (PMID 19167446)
- [Coumestrol co-treated with Resveratrol] results in increased expression of TYMS mRNA (PMID 19167446)
- [Coumestrol co-treated with 2,3-bis(3'-hydroxybenzyl)butyrolactone] results in decreased expression of UBE2B mRNA (PMID 19167446)
- [Coumestrol co-treated with 2,3-bis(3'-hydroxybenzyl)butyrolactone] results in decreased expression of UBE2H mRNA (PMID 19167446)
- [Coumestrol co-treated with Resveratrol] results in decreased expression of UBE2H mRNA (PMID 19167446)
- [Coumestrol co-treated with 2,3-bis(3'-hydroxybenzyl)butyrolactone] results in decreased expression of UBE2J1 mRNA (PMID 19167446)
- [Coumestrol co-treated with 2,3-bis(3'-hydroxybenzyl)butyrolactone] results in decreased expression of UBE2QL1 mRNA (PMID 19167446)
- [Coumestrol co-treated with Resveratrol] results in decreased expression of UBE2QL1 mRNA (PMID 19167446)
- [Coumestrol co-treated with 2,3-bis(3'-hydroxybenzyl)butyrolactone] results in increased expression of UBE2T mRNA (PMID 19167446)
- [Coumestrol co-treated with Resveratrol] results in increased expression of UBE2T mRNA (PMID 19167446)
- [Coumestrol co-treated with 2,3-bis(3'-hydroxybenzyl)butyrolactone] results in decreased expression of UBE2W mRNA (PMID 19167446)
- [Coumestrol co-treated with 2,3-bis(3'-hydroxybenzyl)butyrolactone] results in increased expression of UBR7 mRNA (PMID 19167446)
- [Coumestrol co-treated with 2,3-bis(3'-hydroxybenzyl)butyrolactone] results in increased expression of UCHL5 mRNA (PMID 19167446)
- [Coumestrol co-treated with 2,3-bis(3'-hydroxybenzyl)butyrolactone] results in increased expression of UCK2 mRNA (PMID 19167446)
- [Coumestrol co-treated with Resveratrol] results in increased expression of UCK2 mRNA (PMID 19167446)
- UGT1A1 protein results in increased glucuronidation of Coumestrol (PMID 14557274)
- UGT1A10 protein results in increased glucuronidation of Coumestrol (PMID 14557274)
- UGT1A7 protein results in increased glucuronidation of Coumestrol (PMID 14557274)
- UGT1A8 protein results in increased glucuronidation of Coumestrol (PMID 14557274)
- UGT1A9 protein results in increased glucuronidation of Coumestrol (PMID 14557274)
- [Coumestrol co-treated with Resveratrol] results in increased expression of UGT2B15 mRNA (PMID 19167446)
- [Coumestrol co-treated with 2,3-bis(3'-hydroxybenzyl)butyrolactone] results in increased expression of UHRF1 mRNA (PMID 19167446)
- [Coumestrol co-treated with Resveratrol] results in increased expression of UHRF1 mRNA (PMID 19167446)
- [Coumestrol co-treated with 2,3-bis(3'-hydroxybenzyl)butyrolactone] results in increased expression of UNG mRNA (PMID 19167446)
- [Coumestrol co-treated with Resveratrol] results in increased expression of UNG mRNA (PMID 19167446)
- [Coumestrol co-treated with 2,3-bis(3'-hydroxybenzyl)butyrolactone] results in increased expression of UPF3B mRNA (PMID 19167446)
- [Coumestrol co-treated with 2,3-bis(3'-hydroxybenzyl)butyrolactone] results in increased expression of USP1 mRNA (PMID 19167446)
- [Coumestrol co-treated with Resveratrol] results in increased expression of USP1 mRNA (PMID 19167446)
- [Coumestrol co-treated with 2,3-bis(3'-hydroxybenzyl)butyrolactone] results in decreased expression of USP3 mRNA (PMID 19167446)
- [Coumestrol co-treated with 2,3-bis(3'-hydroxybenzyl)butyrolactone] results in decreased expression of UST mRNA (PMID 19167446)
- [Coumestrol co-treated with 2,3-bis(3'-hydroxybenzyl)butyrolactone] results in increased expression of VARS2 mRNA (PMID 19167446)
- [Coumestrol co-treated with 2,3-bis(3'-hydroxybenzyl)butyrolactone] results in decreased expression of VEGFA mRNA (PMID 19167446)
- [Coumestrol co-treated with 2,3-bis(3'-hydroxybenzyl)butyrolactone] results in increased expression of VKORC1 mRNA (PMID 19167446)
- [Coumestrol co-treated with Resveratrol] results in increased expression of VKORC1 mRNA (PMID 19167446)
- [Coumestrol co-treated with 2,3-bis(3'-hydroxybenzyl)butyrolactone] results in increased expression of VRK1 mRNA (PMID 19167446)
- [Coumestrol co-treated with Resveratrol] results in increased expression of VRK1 mRNA (PMID 19167446)
- [Coumestrol co-treated with Resveratrol] results in increased expression of VXN mRNA (PMID 19167446)
- [Coumestrol co-treated with 2,3-bis(3'-hydroxybenzyl)butyrolactone] results in increased expression of WDHD1 mRNA (PMID 19167446)
- [Coumestrol co-treated with Resveratrol] results in increased expression of WDHD1 mRNA (PMID 19167446)
- [Coumestrol co-treated with 2,3-bis(3'-hydroxybenzyl)butyrolactone] results in increased expression of WDR54 mRNA (PMID 19167446)
- [Coumestrol co-treated with 2,3-bis(3'-hydroxybenzyl)butyrolactone] results in increased expression of WDR76 mRNA (PMID 19167446)
- [Coumestrol co-treated with 2,3-bis(3'-hydroxybenzyl)butyrolactone] results in decreased expression of WIPI1 mRNA (PMID 19167446)
- [Coumestrol co-treated with 2,3-bis(3'-hydroxybenzyl)butyrolactone] results in increased expression of WIZ mRNA (PMID 19167446)
- [Coumestrol co-treated with 2,3-bis(3'-hydroxybenzyl)butyrolactone] results in decreased expression of YPEL2 mRNA (PMID 19167446)
- [Coumestrol co-treated with Resveratrol] results in decreased expression of YPEL2 mRNA (PMID 19167446)
- [Coumestrol co-treated with 2,3-bis(3'-hydroxybenzyl)butyrolactone] results in decreased expression of YPEL5 mRNA (PMID 19167446)
- [Coumestrol co-treated with Resveratrol] results in decreased expression of YPEL5 mRNA (PMID 19167446)
- [Coumestrol co-treated with 2,3-bis(3'-hydroxybenzyl)butyrolactone] results in increased expression of YWHAE mRNA (PMID 19167446)
- [Coumestrol co-treated with 2,3-bis(3'-hydroxybenzyl)butyrolactone] results in decreased expression of ZBTB26 mRNA (PMID 19167446)
- [Coumestrol co-treated with 2,3-bis(3'-hydroxybenzyl)butyrolactone] results in decreased expression of ZBTB4 mRNA (PMID 19167446)
- [Coumestrol co-treated with 2,3-bis(3'-hydroxybenzyl)butyrolactone] results in decreased expression of ZC2HC1A mRNA (PMID 19167446)
- [Coumestrol co-treated with 2,3-bis(3'-hydroxybenzyl)butyrolactone] results in decreased expression of ZC3H12A mRNA (PMID 19167446)
- [Coumestrol co-treated with 2,3-bis(3'-hydroxybenzyl)butyrolactone] results in decreased expression of ZDHHC7 mRNA (PMID 19167446)
- [Coumestrol co-treated with Resveratrol] results in decreased expression of ZDHHC7 mRNA (PMID 19167446)
- [Coumestrol co-treated with 2,3-bis(3'-hydroxybenzyl)butyrolactone] results in decreased expression of ZFAND2A mRNA (PMID 19167446)
- [Coumestrol co-treated with 2,3-bis(3'-hydroxybenzyl)butyrolactone] results in decreased expression of ZFYVE1 mRNA (PMID 19167446)
- [Coumestrol co-treated with 2,3-bis(3'-hydroxybenzyl)butyrolactone] results in decreased expression of ZKSCAN1 mRNA (PMID 19167446)
- [Coumestrol co-treated with Resveratrol] results in decreased expression of ZKSCAN1 mRNA (PMID 19167446)
- [Coumestrol co-treated with 2,3-bis(3'-hydroxybenzyl)butyrolactone] results in decreased expression of ZMYM5 mRNA (PMID 19167446)
- [Coumestrol co-treated with 2,3-bis(3'-hydroxybenzyl)butyrolactone] results in decreased expression of ZNF277 mRNA (PMID 19167446)
- [Coumestrol co-treated with 2,3-bis(3'-hydroxybenzyl)butyrolactone] results in decreased expression of ZNF292 mRNA (PMID 19167446)
- [Coumestrol co-treated with Resveratrol] results in decreased expression of ZNF292 mRNA (PMID 19167446)
- [Coumestrol co-treated with 2,3-bis(3'-hydroxybenzyl)butyrolactone] results in decreased expression of ZNF354A mRNA (PMID 19167446)
- [Coumestrol co-treated with 2,3-bis(3'-hydroxybenzyl)butyrolactone] results in increased expression of ZNF367 mRNA (PMID 19167446)
- [Coumestrol co-treated with Resveratrol] results in increased expression of ZNF367 mRNA (PMID 19167446)
- [Coumestrol co-treated with Resveratrol] results in increased expression of ZNF385B mRNA (PMID 19167446)
- [Coumestrol co-treated with 2,3-bis(3'-hydroxybenzyl)butyrolactone] results in decreased expression of ZNF467 mRNA (PMID 19167446)
- [Coumestrol co-treated with Resveratrol] results in decreased expression of ZNF467 mRNA (PMID 19167446)
- [Coumestrol co-treated with 2,3-bis(3'-hydroxybenzyl)butyrolactone] results in decreased expression of ZNF641 mRNA (PMID 19167446)
- [Coumestrol co-treated with 2,3-bis(3'-hydroxybenzyl)butyrolactone] results in increased expression of ZNF703 mRNA (PMID 19167446)
- [Coumestrol co-treated with Resveratrol] results in increased expression of ZNF703 mRNA (PMID 19167446)
- [Coumestrol co-treated with 2,3-bis(3'-hydroxybenzyl)butyrolactone] results in increased expression of ZNF718 mRNA (PMID 19167446)
- [Coumestrol co-treated with Resveratrol] results in decreased expression of ZNF84 mRNA (PMID 19167446)
- [Coumestrol co-treated with Resveratrol] results in decreased expression of ZSWIM8 mRNA (PMID 19167446)
- [Coumestrol co-treated with 2,3-bis(3'-hydroxybenzyl)butyrolactone] results in increased expression of ZWILCH mRNA (PMID 19167446)
- [Coumestrol co-treated with Resveratrol] results in increased expression of ZWILCH mRNA (PMID 19167446)
- [Coumestrol co-treated with 2,3-bis(3'-hydroxybenzyl)butyrolactone] results in increased expression of ZWINT mRNA (PMID 19167446)
- [Coumestrol co-treated with Resveratrol] results in increased expression of ZWINT mRNA (PMID 19167446)
- [Coumestrol co-treated with 2,3-bis(3'-hydroxybenzyl)butyrolactone] results in decreased expression of ZXDB mRNA (PMID 19167446)

Effects on cell and tissue processes:
- Coumestrol inhibits the reaction [menatetrenone promotes the reaction [BMP2 protein results in increased alkaline phosphatase activity]], in Aortic Valve, Cells, Cultured (PMID 31843813)
- Coumestrol inhibits the reaction [menatetrenone promotes the reaction [Phosphates results in increased alkaline phosphatase activity]], in Aortic Valve, Cells, Cultured (PMID 31843813)
- Coumestrol inhibits the reaction [menatetrenone results in increased alkaline phosphatase activity], in Aortic Valve, Cells, Cultured (PMID 31843813)
- Coumestrol results in increased apoptotic mitochondrial changes, in Mammary Glands, Human, Cell Line, Tumor (PMID 28986287)
- Coumestrol results in increased apoptotic nuclear changes, in Mammary Glands, Human, Cell Line, Tumor (PMID 28986287)
- Coumestrol results in increased apoptotic process, in HeLa Cells (PMID 20623010)
- Coumestrol results in decreased cell cycle, in HeLa Cells (PMID 20623010)
- Coumestrol results in decreased cell population proliferation, in HeLa Cells (PMID 20623010)
- Coumestrol results in increased cell population proliferation, in MCF-7 Cells (PMID 24213142)
- Fulvestrant inhibits the reaction [Coumestrol results in increased cell population proliferation], in MCF-7 Cells (PMID 24213142)
- [Acetylcysteine results in increased cellular oxidant detoxification] inhibits the reaction [Coumestrol results in increased abundance of Hydrogen Peroxide], in Mammary Glands, Human, Cell Line, Tumor (PMID 28986287)
- [Acetylcysteine results in increased cellular oxidant detoxification] inhibits the reaction [Coumestrol results in increased abundance of Superoxides], in Mammary Glands, Human, Cell Line, Tumor (PMID 28986287)
- Coumestrol results in increased mitotic G1/S transition checkpoint signaling, in Mammary Glands, Human, Cell Line, Tumor (PMID 28986287)
- Coumestrol results in increased negative regulation of cell population proliferation, in Mammary Glands, Human, Cell Line, Tumor (PMID 28986287)
- Coumestrol results in increased positive regulation of bleb assembly, in Mammary Glands, Human, Cell Line, Tumor (PMID 28986287)
- Coumestrol results in increased positive regulation of cell population proliferation, in Mammary Glands, Human, Cell Line, Tumor (PMID 28396216)
- Coumestrol results in increased positive regulation of cell population proliferation, in MCF-7 Cells (PMID 35307500)
- Coumestrol results in increased positive regulation of intracellular estrogen receptor signaling pathway, in Mammary Glands, Human, Cell Line, Tumor (PMID 28396216)
- Coumestrol results in decreased positive regulation of mitochondrial membrane potential, in Mammary Glands, Human, Cell Line, Tumor (PMID 28986287)
- Coumestrol results in increased positive regulation of mitotic cell cycle, in MCF-7 Cells (PMID 35307500)
- [Coumestrol results in increased activity of ESR1 protein] promotes the reaction [NGF protein results in increased positive regulation of neuron projection development], in PC12 Cells (PMID 28396216)
- Coumestrol results in increased positive regulation of reactive oxygen species biosynthetic process, in Mammary Glands, Human, Cell Line, Tumor (PMID 28986287)
- [Coumestrol results in increased positive regulation of reactive oxygen species biosynthetic process] which results in increased abundance of Hydrogen Peroxide, in Mammary Glands, Human, Cell Line, Tumor (PMID 28986287)
- [Coumestrol results in increased positive regulation of reactive oxygen species biosynthetic process] which results in increased abundance of Superoxides, in Mammary Glands, Human, Cell Line, Tumor (PMID 28986287)
